Candidate Homo sapiens genes, from OCR of the figure and alias matching: TLR4, LRP6, LRP5, APC, VCAM1, ICAM1, MMP9, MMP13, IL6, ATF2

Caption: Biomarkers play role in pathology of OA by multiple signaling pathways including NF-κB pathway, MAPK pathway, Wnt-signaling pathway, and TLR pathway. Wnt: wingless and Int-1; APC: adenomatous polyposis coli; GSK3β: glycogen synthese kinase; DSH: phosphoprotein disheveled; IL-1β: interleukin 1 beta; GRB2: growth factor receptor-bound protein 2; MAPK: mitogen-activated protein kinase; ERK: extracellular signal-regulated kinase; JNK: c-Jun N-terminal kinase; TLR4: toll-like receptor 4; MD88: myeloid differentiation primary response 88; IKK: inhibitor of nuclear factor-κB (IκB) kinase; NF-κB: nuclear factor kappa light chain enhancer of activated B cells; IRAK: IL-1 receptor-associated kinase; P: phosphorylation; UQ: ubiquitin; CREB: cAMP-responsive element binding protein; TCF: T cell factor; TAK1: transforming growth factor b-activated kinase 1; MMP: matrix metallopeptidases; VCAM-1: vascular cell adhesion protein; ICAM-1: intercellular adhesion molecule 1.
Paper: Biomarkers of Joint Damage in Osteoarthritis: Current Status and Future Directions. Rajkamal Kumavat, et al. Mediators Inflamm. 2021;2021:5574582. PMC7969115, F3
Pathway figure: Biomarkers play role in pathology of OA by multiple signaling pathways including NFKB pathway, MAPK pathway, Wnt-signaling pathway, and TLR pathway
